Organisms with evidence: Streptomyces viridochromogenes, Tetrahymena pyriformis, Streptomyces luridus, Kitasatospora phosalacinea, Mytilus edulis, Bacillus spizizenii ATCC 6633 = JCM 2499, Streptomyces rubellomurinus, Streptomyces wedmorensis, Bacteroides fragilis, Bacillus subtilis
Source: MetaCyc
The source copy stores no step order; order and directions below are inferred from shared metabolites.

Reaction steps:
1. H+ + phosphoenolpyruvate <=> 3-phosphonopyruvate (EC 5.4.2.9)
   enzyme: phosphoenolpyruvate phosphomutase [Streptomyces viridochromogenes], encoded by ppm (Q5IW38)
   enzyme: phosphoenolpyruvate mutase [Tetrahymena pyriformis], encoded by ppm (P33182); cofactors: Mg2+; inhibited by hydrogencarbonate (noncompetitive), sulfite (noncompetitive), nitrate (noncompetitive), oxalate (competitive)
   enzyme: phosphoenolpyruvate phosphomutase [Streptomyces luridus], encoded by dhpE (D7PC17)
   enzyme: phosphoenolpyruvate phosphomutase [Kitasatospora phosalacinea], encoded by ppm (A0A0M3WNK3)
   enzyme: phosphoenolpyruvate mutase [Mytilus edulis], encoded by PEMT (P56839); cofactors: Mg2+, Co2+, Mn2+, Zn2+
   enzyme: phosphoenolpyruvate phosphomutase [Bacillus spizizenii ATCC 6633 = JCM 2499], encoded by rhiH (D4HRI5)
   enzyme: phosphoenolpyruvate mutase [Streptomyces rubellomurinus], encoded by frbD (VM95_23210)
   enzyme: phosphoenolpyruvate phosphomutase [Streptomyces wedmorensis], encoded by fom1 (P96074)
2. H+ + 3-phosphonopyruvate => phosphonoacetaldehyde + CO2 (EC 4.1.1.82)
   enzyme: phosphonopyruvate decarboxylase [Streptomyces luridus], encoded by dhpF (D7PC18)
   enzyme: phosphonopyruvate decarboxylase [Streptomyces viridochromogenes], encoded by ppd (SSQG_01038)
   enzyme: phosphonopyruvate decarboxylase [Streptomyces wedmorensis], encoded by fom2 (Q56190)
   enzyme: 3-phosphonopyruvate decarboxylase [Bacillus spizizenii ATCC 6633 = JCM 2499], encoded by rhiF (D4HRI3) + rhiE (D4HRI2)
   enzyme: phosphonopyruvate decarboxylase, gene not recorded
   enzyme: phosphonopyruvate decarboxylase [Kitasatospora phosalacinea], encoded by ppd (A0A0M3WNE9)
   enzyme: phosphonopyruvate decarboxylase [Bacteroides fragilis], encoded by aepY (A0A0K6BUV8)
3. phosphonoacetaldehyde + oxaloacetate + H+ => 2-keto-4-hydroxy-5-phosphopentanoate + CO2 (EC 4.1.3.-)
   enzyme: phosphonoacetaldehyde aldolase [Bacillus spizizenii ATCC 6633 = JCM 2499], encoded by rhiG (D4HRI4)
4. 2-keto-4-hydroxy-5-phosphopentanoate => 2-keto-5-phospho-3-cis-pentenoate + H2O (EC 4.2.1.-)
   enzyme: 2-keto-4-hydroxy-5-phosphonopentanoate dehydratase, gene not recorded
5. 2-keto-5-phospho-3-cis-pentenoate + an L-amino acid => L-2-amino-5-phosphono-3-cis-pentenoate + a 2-oxo carboxylate (EC 2.6.1.-)
   enzyme: L-α-amino acid transaminase [Bacillus spizizenii ATCC 6633 = JCM 2499], encoded by rhiJ (D4HRI8)
6. 2-keto-4-hydroxy-5-phosphopentanoate + an L-amino acid => 2-amino-4-hydroxy-5-phosphonopentanoate + a 2-oxo carboxylate (EC 2.6.1.-)
   enzyme: L-α-amino acid transaminase [Bacillus spizizenii ATCC 6633 = JCM 2499], encoded by rhiJ (D4HRI8)
   follows step 3
7. 2-amino-4-hydroxy-5-phosphonopentanoate => L-2-amino-5-phosphono-3-cis-pentenoate + H2O (EC 4.2.1.-)
   enzyme: 2-amino-4-hydroxy-5-phosphonopentanoate dehydratase, gene not recorded
8. ATP + L-2-amino-5-phosphono-3-cis-pentenoate + L-arginine => ADP + phosphate + rhizocticin A + H+ (EC 6.3.2.-)
   enzyme: L-α-amino acid ligase [Bacillus subtilis], encoded by rizA (B5UAT8); cofactors: Mg2+; inhibited by Mn2+, Co2+
   enzyme: 2-amino-5-phosphono-3-cis-pentanoate-arginine ligase [Bacillus spizizenii ATCC 6633 = JCM 2499], encoded by rhiM (D4HRJ1)
   follows step 5
9. ATP + rhizocticin A + L-valine => ADP + phosphate + rhizocticin B + H+ (EC 6.3.2.-)
   enzyme: L-α-amino acid ligase, gene not recorded; cofactors: Mg2+; inhibited by Mn2+, Co2+
   enzyme: rhizoctricin A-valine ligase [Bacillus spizizenii ATCC 6633 = JCM 2499], encoded by rhiC (D4HRI0)
10. ATP + 2-amino-4-hydroxy-5-phosphonopentanoate + L-arginine => ADP + phosphate + L-arginyl-4-hydroxy-5-phosphonopentanoate + H+ (EC 6.3.2.-)
   enzyme: L-α-amino acid ligase [Bacillus subtilis], encoded by rizA (B5UAT8); cofactors: Mg2+; inhibited by Mn2+, Co2+
   enzyme: 2-amino-4-hydroxy-5-phosphonopentanoate-arginine ligase [Bacillus spizizenii ATCC 6633 = JCM 2499], encoded by rhiM (D4HRJ1)
   follows step 6
11. ATP + L-arginyl-4-hydroxy-5-phosphonopentanoate + L-valine => ADP + phosphate + L-valyl-L-arginyl-4-hydroxy-5-phosphonopentanoate + H+ (EC 6.3.2.-)
   enzyme: L-α-amino acid ligase, gene not recorded; cofactors: Mg2+; inhibited by Mn2+, Co2+
   enzyme: L-arinyl-4-hydroxy-5-phosphonopantanoate-valine ligase [Bacillus spizizenii ATCC 6633 = JCM 2499], encoded by rhiC (D4HRI0)
12. L-valyl-L-arginyl-4-hydroxy-5-phosphonopentanoate => rhizocticin B + H2O (EC 4.2.1.-)
   enzyme: L-valy-L-arginyl-4-hydroxy-5-phosphonopentanoate dehydratase, gene not recorded

Genes (17): ppm, dhpE, PEMT, rhiH, frbD, fom1, dhpF, ppd, fom2, rhiF, rhiE, aepY, rhiG, rhiJ, rizA, rhiM, rhiC

This is the pathway rhizocticin A and B biosynthesis

Identifier: PWY-7510
Pathway class: Antibiotic Biosynthesis
Expected taxonomic range: Bacteria
